degradation of sugar acids (BRENDA pathway; reactions matched in BKMS-react)

1. beta-D-galacturonate + NAD+ = D-galactaro-1,5-lactone + NADH + H+
   enzyme: uronate dehydrogenase (EC 1.1.1.203)
   note: natural substrates
   ids: MetaCyc URONATE-DEHYDROGENASE-RXN; BRENDA BR29251
2. alditol + NADP+ = aldose + NADPH + H+
   enzyme:  (EC 1.1.1); alcohol dehydrogenase (EC 1.1.1.1) [Homo sapiens ADH1A, ADH1B, ADH1C, ADH6, ADH7, ADH5; Mus musculus Adh1, Adh7, Adh5; Saccharomyces cerevisiae S288C ADH1, ADH2, ADH3, ADH4, ADH5, SFA1; Escherichia coli K-12 yiaY, adhE, adhP, eutG, frmA; Arabidopsis thaliana ADH1, At1g22430, At1g22440, At1g32780, At1g64710, At4g22110, At5g24760, At5g42250, ADH2]; L-xylulose reductase (EC 1.1.1.10) [Homo sapiens DCXR; Mus musculus Dcxr]; 20alpha-hydroxysteroid dehydrogenase (EC 1.1.1.149) [Homo sapiens AKR1C1; Mus musculus Akr1c18]; glycerol 2-dehydrogenase (NADP+) (EC 1.1.1.156) [Saccharomyces cerevisiae S288C GCY1]; carbonyl reductase (NADPH) (EC 1.1.1.184) [Homo sapiens CBR1, CBR3, DHRS4; Mus musculus Cbr1, Cbr2, Cbr3, Dhrs4]; prostaglandin-F synthase (EC 1.1.1.188) [Homo sapiens AKR1C3]; glucuronate reductase (EC 1.1.1.19) [Homo sapiens AKR1A1; Mus musculus Akr1a1]; alcohol dehydrogenase (NADP+) (EC 1.1.1.2) [Homo sapiens AKR1A1, AKR7A3; Mus musculus Akr1a1; Saccharomyces cerevisiae S288C ADH6, ADH7, YPR1; Escherichia coli K-12 ahr, dkgA, dkgB, gpr, yahK, yeaE, yqhD]; aldose reductase (EC 1.1.1.21) [Homo sapiens AKR1B1; Mus musculus Akr1b7, Akr1b8, Akr1b1; Saccharomyces cerevisiae S288C GRE3]; 3-methylbutanal reductase (EC 1.1.1.265) [Saccharomyces cerevisiae S288C GRE2]; 2,5-didehydrogluconate reductase (2-dehydro-D-gluconate-forming) (EC 1.1.1.274); methylglyoxal reductase (NADPH) (EC 1.1.1.283) [Saccharomyces cerevisiae S288C GRE2; Bacillus subtilis subsp. subtilis str. 168 yvgN]; D-xylose reductase [NAD(P)H] (EC 1.1.1.307); D-galacturonate reductase (EC 1.1.1.365); D/L-glyceraldehyde reductase (EC 1.1.1.372) [Homo sapiens AKR1A1, AKR1B1; Mus musculus Akr1a1, Akr1b1]; D-xylose reductase (NADPH) (EC 1.1.1.431) [Saccharomyces cerevisiae S288C GRE3]; glycerol dehydrogenase (EC 1.1.1.6) [Escherichia coli K-12 gldA]; alcohol dehydrogenase [NAD(P)+] (EC 1.1.1.71) [Homo sapiens CBR1; Mus musculus Cbr1]; glycerol dehydrogenase (NADP+) (EC 1.1.1.72); trans-1,2-dihydrobenzene-1,2-diol dehydrogenase (EC 1.3.1.20) [Homo sapiens AKR1C1, AKR1C2, DHDH; Mus musculus Dhdh]
   note: NAD+ (see R01036); general reaction (see R01041, R01095, R01431, R01759 and R01787)   NAD+ (see R02819); natural substrates
   ids: KEGG R01041,R02820; MetaCyc ALDEHYDE-REDUCTASE-RXN,GLYCEROL-DEHYDROGENASE-NADP+-RXN,RXN-11382,RXN-11709; SABIO-RK 10025,222,395,6749; BRENDA BR29253,BR29334,BR51021,BS165086,BS397078_WOP
3. D-mannonate + NAD+ = D-fructuronate + NADH + H+
   enzyme: fructuronate reductase (EC 1.1.1.57) [Escherichia coli K-12 uxuB]
   note: natural substrates
   ids: KEGG R02454; MetaCyc MANNONOXIDOREDUCT-RXN; BRENDA BR29320
4. D-Mannonate = 2-dehydro-3-deoxy-D-gluconate + H2O
   enzyme: L-fuconate dehydratase (EC 4.2.1.68) [Homo sapiens ENOSF1]; mannonate dehydratase (EC 4.2.1.8) [Escherichia coli K-12 uxuA; Bacillus subtilis subsp. subtilis str. 168 uxuA]
   note: natural substrates
   ids: KEGG R05606; MetaCyc MANNONDEHYDRAT-RXN; BRENDA BR457
5. D-altronate + NAD+ = D-tagaturonate + NADH + H+
   enzyme: fructuronate reductase (EC 1.1.1.57) [Escherichia coli K-12 uxuB]; tagaturonate reductase (EC 1.1.1.58) [Escherichia coli K-12 uxaB; Bacillus subtilis subsp. subtilis str. 168 uxaB]
   note: natural substrates
   ids: KEGG R02555; MetaCyc ALTRO-OXIDOREDUCT-RXN; BRENDA BR29321
6. D-altronate = 2-dehydro-3-deoxy-D-gluconate + H2O
   enzyme: L-fuconate dehydratase (EC 4.2.1.68) [Homo sapiens ENOSF1]; altronate dehydratase (EC 4.2.1.7) [Escherichia coli K-12 uxaA; Bacillus subtilis subsp. subtilis str. 168 uxaA]
   note: natural substrates
   ids: KEGG R01540; MetaCyc ALTRODEHYDRAT-RXN; SABIO-RK 1704; BRENDA BR3405
7. D-glycerate + NADP+ = 2-hydroxy-3-oxopropanoate + NADPH + H+
   enzyme: 2-hydroxy-3-oxopropionate reductase (EC 1.1.1.60) [Escherichia coli K-12 garR, glxR]
   note: NAD+ (see R01745); natural substrates
   ids: KEGG R01747; MetaCyc TSA-REDUCT-RXN; BRENDA BR29324
8. ATP + D-glycerate = ADP + 2-phospho-D-glycerate
   enzyme: glycerate 2-kinase (EC 2.7.1.165) [Escherichia coli K-12 garK]
   note: natural substrates
   ids: KEGG R08572; MetaCyc GKI-RXN; SABIO-RK 11393; BRENDA BR48991
9. D-glucarate = 5-dehydro-4-deoxy-D-glucarate + H2O
   enzyme: glucarate dehydratase (EC 4.2.1.40) [Escherichia coli K-12 gudD; Bacillus subtilis subsp. subtilis str. 168 gudD]
   note: natural substrates
   ids: KEGG R02752; MetaCyc GLUCARDEHYDRA-RXN; SABIO-RK 2632; BRENDA BR3394
10. D-galactonate = 2-dehydro-3-deoxy-D-galactonate + H2O
   enzyme: gluconate/galactonate dehydratase (EC 4.2.1.140); gluconate dehydratase (EC 4.2.1.39); galactonate dehydratase (EC 4.2.1.6) [Escherichia coli K-12 dgoD]
   note: natural substrates
   ids: KEGG R03033; MetaCyc GALACTONDEHYDRAT-RXN; SABIO-RK 2882; BRENDA BR3401
11. 2-dehydro-3-deoxy-D-glucarate = pyruvate + 2-hydroxy-3-oxopropanoate
   enzyme: 2-dehydro-3-deoxyglucarate aldolase (EC 4.1.2.20) [Escherichia coli K-12 garL]
   note: natural substrates
   ids: KEGG R03277; MetaCyc 4.1.2.20-RXN; BRENDA BR352
12. galactarate = (2R,3S)-2,3-dihydroxy-5-oxohexanedioate + H2O
   enzyme: galactarate dehydratase (EC 4.2.1.42) [Escherichia coli K-12 garD; Bacillus subtilis subsp. subtilis str. 168 garD]
   note: natural substrates
   ids: KEGG R05608; MetaCyc GALACTARDEHYDRA-RXN; SABIO-RK 5206; BRENDA BR421
13. beta-D-glucuronate + NAD+ = D-glucaro-1,5-lactone + NADH + H+
   enzyme: uronate dehydrogenase (EC 1.1.1.203)
   note: natural substrates
   ids: MetaCyc RXN-11407; BRENDA BR51163
14. a beta-D-glucuronoside + H2O = D-glucuronate + an alcohol
   enzyme: beta-glucuronidase (EC 3.2.1.31) [Homo sapiens GUSB, KL; Mus musculus Gusb, Kl; Escherichia coli K-12 uidA]
   note: general reaction; natural substrates
   ids: KEGG R01478; MetaCyc BETA-GLUCURONID-RXN; BRENDA BR2733
15. D-Galacturonate = D-Tagaturonate
   enzyme: glucuronate isomerase (EC 5.3.1.12) [Escherichia coli K-12 uxaC; Bacillus subtilis subsp. subtilis str. 168 uxaC]
   note: natural substrates
   ids: KEGG R01983; BRENDA BS1018
16. D-galacturonate + NADPH + H+ = L-galactonate + NADP+
   enzyme:  (EC 1.1.1); glucuronate reductase (EC 1.1.1.19) [Homo sapiens AKR1A1; Mus musculus Akr1a1]; alcohol dehydrogenase (NADP+) (EC 1.1.1.2) [Homo sapiens AKR1A1, AKR7A3; Mus musculus Akr1a1; Saccharomyces cerevisiae S288C ADH6, ADH7, YPR1; Escherichia coli K-12 ahr, dkgA, dkgB, gpr, yahK, yeaE, yqhD]; uronate dehydrogenase (EC 1.1.1.203); aldose reductase (EC 1.1.1.21) [Homo sapiens AKR1B1; Mus musculus Akr1b7, Akr1b8, Akr1b1; Saccharomyces cerevisiae S288C GRE3]; D-galacturonate reductase (EC 1.1.1.365)
   note: natural substrates
   ids: KEGG R07676; SABIO-RK 10012; BRENDA BS424745
17. D-galactaro-1,5-lactone = D-galactaro-1,4-lactone
   enzyme: D-galactarolactone isomerase (EC 5.4.1.4)
   note: natural substrates
   ids: MetaCyc RXN-15901; BRENDA BR51428
18. ATP + 2-dehydro-3-deoxy-D-gluconate = ADP + 2-dehydro-3-deoxy-6-phospho-D-gluconate
   enzyme: 2-dehydro-3-deoxyglucono/galactono-kinase (EC 2.7.1.178); 2-dehydro-3-deoxygluconokinase (EC 2.7.1.45) [Escherichia coli K-12 kdgK; Bacillus subtilis subsp. subtilis str. 168 kdgK]; dehydrogluconokinase (EC 2.7.1.13)
   note: natural substrates
   ids: KEGG R01541; MetaCyc DEOXYGLUCONOKIN-RXN; SABIO-RK 1705; BRENDA BR47415
19. 5-Dehydro-4-deoxy-D-glucarate = 2,5-dioxopentanoate + H2O + CO2
   enzyme: 5-dehydro-4-deoxyglucarate dehydratase (EC 4.2.1.41) [Bacillus subtilis subsp. subtilis str. 168 ycbC]
   note: natural substrates
   ids: KEGG R02279; MetaCyc 4.2.1.41-RXN; SABIO-RK 2244; BRENDA BR420
20. ATP + 2-dehydro-3-deoxy-D-galactonate = ADP + 2-dehydro-3-deoxy-6-phospho-D-galactonate
   enzyme: 2-dehydro-3-deoxyglucono/galactono-kinase (EC 2.7.1.178); 2-dehydro-3-deoxygalactonokinase (EC 2.7.1.58) [Escherichia coli K-12 dgoK]
   note: natural substrates
   ids: KEGG R03387; MetaCyc DEHYDDEOXGALACTKIN-RXN; BRENDA BR47788
21. D-glucaro-1,5-lactone = D-glucaro-1,4-lactone
   enzyme: spontaneous reaction (EC 0.0.0.0); D-galactarolactone isomerase (EC 5.4.1.4)
   note: natural substrates
   ids: MetaCyc RXN-15905; BRENDA BR52871
22. D-Glucuronate = D-fructuronate
   enzyme: glucuronate isomerase (EC 5.3.1.12) [Escherichia coli K-12 uxaC; Bacillus subtilis subsp. subtilis str. 168 uxaC]
   note: natural substrates
   ids: KEGG R01482; BRENDA BR221
23. L-galactonate = 2-dehydro-3-deoxy-L-galactonate + H2O
   enzyme: L-galactonate dehydratase (EC 4.2.1.146); L-fuconate dehydratase (EC 4.2.1.68) [Homo sapiens ENOSF1]
   note: natural substrates
   ids: MetaCyc RXN-11380; SABIO-RK 10189; BRENDA BR48938
24. D-galactaro-1,4-lactone = 5-dehydro-4-deoxy-D-glucarate
   enzyme: D-galactarolactone cycloisomerase (EC 5.5.1.27)
   note: natural substrates
   ids: MetaCyc RXN-15902,RXN-15907; BRENDA BR51429,BR51430
25. 2-dehydro-3-deoxy-6-phospho-D-galactonate = pyruvate + D-glyceraldehyde 3-phosphate
   enzyme: 2-dehydro-3-deoxy-phosphogluconate aldolase (EC 4.1.2.14) [Escherichia coli K-12 eda; Bacillus subtilis subsp. subtilis str. 168 kdgA]; 2-dehydro-3-deoxy-6-phosphogalactonate aldolase (EC 4.1.2.21) [Escherichia coli K-12 dgoA]; 2-dehydro-3-deoxy-phosphogluconate/2-dehydro-3-deoxy-6-phosphogalactonate aldolase (EC 4.1.2.55)
   note: natural substrates
   ids: KEGG R01064; MetaCyc DEHYDDEOXPHOSGALACT-ALDOL-RXN; BRENDA BR353
26. 2-dehydro-3-deoxy-L-galactonate = pyruvate + L-glyceraldehyde
   enzyme: 3-deoxy-D-manno-octulosonate aldolase (EC 4.1.2.23); L-threo-3-deoxy-hexylosonate aldolase (EC 4.1.2.54); 2-dehydro-3-deoxy-phosphogluconate/2-dehydro-3-deoxy-6-phosphogalactonate aldolase (EC 4.1.2.55)
   note: natural substrates
   ids: MetaCyc RXN-11381; SABIO-RK 15397; BRENDA BR50713
Gene names in square brackets are Swiss-Prot proteins with that EC number.